MMP1: pathway-derived functional interactions
Reactome functional interaction network. Organism: Homo sapiens.

- MMP1 acts on [activation] SDC1.
- MMP1 acts on [catalysis] ACAN, ACTA1, ACTA2, ACTB, ACTBL2, ACTC1, ACTG1, ACTG2, ACTR2, BCAN, CDH1, CDH3, CTNNA1, CTNNA2, CTNNB1, IGF1, IGF2, IGFALS, IGFBP3, JUP, MMP9, NID1.
- MMP1 acts on and is acted on by [catalysis] MMP2.
- MMP1 is acted on by [catalysis] CMA1, CTSG, ELANE, KLKB1, MMP10, MMP11, MMP3, MMP7, PLG, PRSS1, PRSS2, TPSAB1.
- MMP1 is functionally linked, without direction, to [same complex, shared input] A2M, BSG.